Regulon: PreQ1 regulon
Species: Lactobacillus salivarius subsp. salivarius UCC118
Database: RegPrecise 3
Biological process: Queuosine biosynthesis
Effector: Pre-queuosine1
Regulator family: RF00522
Regulog: PreQ1 - Lactobacillaceae
Regulator type: RNA regulatory element
Size: 3 genes in 2 operons
Method: comparative genomics reconstruction; positions are relative to the first gene's start codon

Regulated operons:
- queT. Element: TTCCACACTGGTTCG... at -56 (score 46.9). Genes: queT (LSL_1470): Substrate-specific component QueT (COG4708) of predicted queuosine-regulated ECF transporter.
- iunH-qrtT. Element: TTGGACTGGTTCGTA... at -61 (score 50.2). Genes: iunH (LSL_1528): preQ1-regulated inosine-uridine nucleoside hydrolase (EC 3.2.2.1); qrtT (LSL_1529): Substrate-specific component STY3230 of queuosine-regulated ECF transporter.
